A drug

## Properties
  Component: Ginseng, Atractylodes rhizome, Poria sclerotium, Jujube, Glycyrrhiza, Dry ginger, Atractylodes lancea rhizome, Magnolia bark, Citrus unshiu peel, Saussurea root, Amomi rotundi fructus, Cyperus rhizome, Amomum seed

## Efficacy
  Stomachic

This drug is Koshayoito.
KEGG drug D09100

## Classification
  Classification of Japanese OTC drugs > Kampo preparations > 78 Kampo formulas (210 formulas)
  Risk category of Japanese OTC drugs > Second-class OTC drugs > TCM formulas > Koshayoito
  Traditional Chinese Medicine in Japan > Formulas > Formulas for stomach > Formulas for abdominal distension treatment
  Traditional Chinese Medicine in Japan > Formulas > Formulas for dampness > Formulas for resolving dampness

## Cross-references
  PubChem: 96025780
